SB 271046
Rattus norvegicus, Comparative Toxicogenomics Database, MeSH C117443

Interactions in context:
- SB 271046 binds to and results in decreased activity of HTR6 protein (PMID 14571256)
- [SB 271046 binds to and results in decreased activity of HTR6 protein] which results in decreased susceptibility to Cocaine (PMID 20426879)
